an L-alpha-amino acid + glyoxylate = a 2-oxocarboxylate + glycine
Rhea reaction RHEA:81619

Participants:
- an L-alpha-amino acid [L-α-amino acid zwitterion]: CHEBI:59869; formula C2H4NO2R, charge 0; SMILES *[C@H]([NH3+])C(=O)[O-]
- glyoxylate: CHEBI:36655; formula C2HO3, charge -1; SMILES O=CC(=O)[O-]
- a 2-oxocarboxylate [2-oxo monocarboxylic acid anion]: CHEBI:35179; formula C2O3R, charge -1; SMILES [1*]C(=O)C(=O)[O-]
- glycine [glycine zwitterion]: CHEBI:57305; formula C2H5NO2, charge 0; SMILES [NH3+]CC(=O)[O-]
Reaction SMILES (left to right): *[C@H]([NH3+])C(=O)[O-].[H]C(=O)C(=O)[O-]>>[1*]C(=O)C(=O)[O-].[NH3+]CC(=O)[O-]
Status: approved, chemically balanced.
General form of 15 reaction(s):
- an aromatic L-alpha-amino acid + glyoxylate = an aromatic oxo-acid + glycine (RHEA:10900)
- glycine + 2-oxoglutarate = glyoxylate + L-glutamate (RHEA:14089)
- oxaloacetate + glycine = glyoxylate + L-aspartate (RHEA:17141)
- glyoxylate + L-serine = 3-hydroxypyruvate + glycine (RHEA:19125)
- glyoxylate + L-methionine = 4-methylsulfanyl-2-oxobutanoate + glycine (RHEA:22884)
- glyoxylate + L-alanine = glycine + pyruvate (RHEA:24248)
- (S)-2-ureidoglycine + glyoxylate = N-carbamoyl-2-oxoglycine + glycine (RHEA:33867)
- 3-hydroxy-L-kynurenine + glyoxylate = 4-(2-amino-3-hydroxyphenyl)-2,4-dioxobutanoate + glycine (RHEA:65904)
- L-asparagine + glyoxylate = 2-oxosuccinamate + glycine (RHEA:68376)
- L-leucine + glyoxylate = 4-methyl-2-oxopentanoate + glycine (RHEA:69128)
- (2S)-2-aminobutanoate + glyoxylate = 2-oxobutanoate + glycine (RHEA:77339)
- L-isoleucine + glyoxylate = (S)-3-methyl-2-oxopentanoate + glycine (RHEA:81615)
- L-lysine + glyoxylate = 6-amino-2-oxohexanoate + glycine (RHEA:81623)
- L-valine + glyoxylate = 3-methyl-2-oxobutanoate + glycine (RHEA:81627)
- L-cysteine + glyoxylate = 2-oxo-3-sulfanylpropanoate + glycine (RHEA:81631)

Literature: PMID:38593075
